A mathematical model

- D-MYO-INOSITOL-1-MONOPHOSPHATE: symbol met_696; initial 1e-07
- D-MYO-INOSITOL-4-PHOSPHATE: symbol met_697; initial 1e-07
- D-RIBULOSE: symbol met_698; initial 1e-07
- D-RIBULOSE-15-P2: symbol met_699; initial 1e-07
- D-SEDOHEPTULOSE-7-P: symbol met_700; initial 1e-07
- D-SERINE: symbol met_701; initial 1e-07
- D-SORBITOL-6-P: symbol met_702; initial 1e-07
- D-TAGATURONATE: symbol met_703; initial 1e-07
- D-XYLULOSE: symbol met_704; initial 1e-07
- DADP: initial 1e-07
- DAMP: initial 1e-07
- DATP: initial 1e-07
- DCDP: initial 1e-07
- DCMP: initial 1e-07
- DCTP: initial 1e-07
- DE-O-GLUCONATE: symbol met_711; initial 1e-07
- DE-O-K-GLUCONATE: symbol met_712; initial 1e-07
- DEAMIDO-NAD: symbol met_713; initial 1e-07
- DEHYDRO-DEOXY-GALACTONATE-PHOSPHATE: symbol met_714; initial 1e-07
- DEHYDROQUINATE: initial 1e-07
- DELTA1-PIPERIDEINE-2-6-DICARBOXYLATE: symbol met_716; initial 1e-07
- DELTA3-ISOPENTENYL-PP: symbol met_717; initial 1e-07
- DEOXY-D-RIBOSE-1-PHOSPHATE: symbol met_718; initial 1e-07
- DEOXY-RIBOSE-5P: symbol met_719; initial 1e-07
- DEOXYADENOSINE: initial 1e-07
- DEOXYCYTIDINE: initial 1e-07
- DEOXYGUANOSINE: initial 1e-07
- DEOXYINOSINE: initial 1e-07
- DEOXYURIDINE: initial 1e-07
- DEOXYXYLULOSE-5P: symbol met_725; initial 1e-07
- DEPHOSPHO-COA: symbol met_726; initial 1e-07
- DETHIOBIOTIN: initial 1e-07
- DGDP: initial 1e-07
- DGMP: initial 1e-07
- DGTP: initial 1e-07
- DI-H-OROTATE: symbol met_731; initial 1e-07
- DI-H-URACIL: symbol met_732; initial 1e-07
- DIACETYLCHITOBIOSE-6-PHOSPHATE: symbol met_733; initial 1e-07
- DIAMINO-OH-PHOSPHORIBOSYLAMINO-PYR: symbol met_734; initial 1e-07
- DIAMINONONANOATE: initial 1e-07
- DIETHYLPHOSPHATE: initial 1e-07
- DIETHYLTHIOPHOSPHATE: initial 1e-07
- DIGLUCO-DOCOSANOATE: symbol met_738; initial 1e-07
- DIGLUCOACETYL-DOCOSANOATE: symbol met_739; initial 1e-07
- DIGLUCODIACETYL-DOCOSANOATE: symbol met_740; initial 1e-07
- DIHYDRO-DIOH-BENZOATE: symbol met_741; initial 1e-07
- DIHYDRO-NEO-PTERIN: symbol met_742; initial 1e-07
- DIHYDRO-THYMINE: symbol met_743; initial 1e-07
- DIHYDROFOLATE: initial 1e-07
- DIHYDROLIPOAMIDE: initial 1e-07
- DIHYDROMETHANOPHENAZINE: initial 1e-07
- DIHYDRONEOPTERIN-P: symbol met_747; initial 1e-07
- DIHYDRONEOPTERIN-P3: symbol met_748; initial 1e-07
- DIHYDROPTERIN-CH2OH-PP: symbol met_749; initial 1e-07
- DIHYDROSIROHYDROCHLORIN: initial 1e-07
- DIHYDROXY-ACETONE-PHOSPHATE: symbol met_751; initial 1e-07
- DIHYDROXY-BUTANONE-P: symbol met_752; initial 1e-07
- DIHYDROXYACETONE: initial 1e-07
- DIHYDROXYNAPHTHOATE: initial 1e-07
- DIHYDROXYPENTANEDIONE: initial 1e-07
- DIHYDROXYPHENYLGLYCOLALDEHYDE: initial 1e-07
- DIMETHYL-D-RIBITYL-LUMAZINE: symbol met_757; initial 1e-07
- DIMETHYLBENZIMIDAZOLE: initial 1e-07
- DITP: initial 1e-07
- DIVINYL-PROTOCHLOROPHYLLIDE-A: symbol met_760; initial 1e-07
- DMSO: initial 1e-07
- DPG: initial 1e-07
- DTDP-D-GLUCOSE: symbol met_763; initial 1e-07
- DTDP-DEOH-DEOXY-GLUCOSE: symbol met_764; initial 1e-07
- DTDP-DEOH-DEOXY-MANNOSE: symbol met_765; initial 1e-07
- DTDP-RHAMNOSE: symbol met_766; initial 1e-07
- DUDP: initial 1e-07
- DUMP: initial 1e-07
- DUTP: initial 1e-07
- ENOL-PHENYLPYRUVATE: symbol met_770; initial 1e-07
- ENTEROBACTIN: initial 1e-07
- ERYTHRONATE-4P: symbol met_772; initial 1e-07
- ERYTHROSE-4P: symbol met_773; initial 1e-07
- ERYTHRULOSE-1P: symbol met_774; initial 1e-07
- ESTRONE: initial 1e-07
- ESTRONE-SULFATE: symbol met_776; initial 1e-07
- ETF-Oxidized: symbol met_777; initial 1e-07
- ETF-Reduced: symbol met_778; initial 1e-07
- ETHANOL-AMINE: symbol met_779; initial 1e-07
- ETHYLENE-CMPD: symbol met_780; initial 1e-07
- ETOH: initial 1e-07
- ETR-Quinols: symbol met_782; initial 1e-07
- ETR-Quinones: symbol met_783; initial 1e-07
- Elemental-Sulfur: symbol met_784; initial 1e-07
- FAD: initial 1e-07
- FADH2: initial 1e-07
- FARNESYL-PP: symbol met_787; initial 1e-07
- FE+2: symbol met_788; initial 1e-07
- FE+3: symbol met_789; initial 1e-07
- FERRIC-ENTEROBACTIN-COMPLEX: symbol met_790; initial 1e-07
- FMN: initial 1e-07
- FMNH2: initial 1e-07
- FORMALDEHYDE: initial 1e-07
- FORMATE: initial 1e-07
- FORMYL-COA: symbol met_795; initial 1e-07
- FRU1P: initial 1e-07
- FRUCTOSE-16-DIPHOSPHATE: symbol met_797; initial 1e-07
- FRUCTOSE-6P: symbol met_798; initial 1e-07
- FRUCTURONATE: initial 1e-07
- FUCULOSE-1P: symbol met_800; initial 1e-07
- FUM: initial 1e-07
- G3P: initial 1e-07
- GALACTITOL-1-PHOSPHATE: symbol met_803; initial 1e-07
- GALACTOSE: initial 1e-07
- GALACTOSE-1P: symbol met_805; initial 1e-07
- GAMMA-BUTYROBETAINE: symbol met_806; initial 1e-07
- GAMMA-BUTYROBETAINYL-COA: symbol met_807; initial 1e-07
- GAP: initial 1e-07
- GDP: initial 1e-07
- GDP-4-DEHYDRO-6-DEOXY-D-MANNOSE: symbol met_810; initial 1e-07
- GDP-D-GLUCOSE: symbol met_811; initial 1e-07
- GDP-MANNOSE: symbol met_812; initial 1e-07
- GDP-TP: symbol met_813; initial 1e-07
- GERANYL-PP: symbol met_814; initial 1e-07
- GLC: initial 1e-07
- GLC-1-P: symbol met_816; initial 1e-07
- GLC-6-P: symbol met_817; initial 1e-07
- GLC-D-LACTONE: symbol met_818; initial 1e-07
- GLN: initial 1e-07
- GLT: initial 1e-07
- GLUCONATE: initial 1e-07
- GLUCOSAMINE-1P: symbol met_822; initial 1e-07
- GLUTAMATE-1-SEMIALDEHYDE: symbol met_823; initial 1e-07
- GLUTATHIONE: initial 1e-07
- GLUTATHIONYLSPERMIDINE: initial 1e-07
- GLY: initial 1e-07
- GLYCERALD: initial 1e-07
- GLYCERATE: initial 1e-07
- GLYCEROL: initial 1e-07
- GLYCEROL-3P: symbol met_830; initial 1e-07
- GLYCEROPHOSPHOGLYCEROL: initial 1e-07
- GLYCOCHOLIC_ACID: initial 1e-07
- GLYCOL: initial 1e-07
- GLYCOLALDEHYDE: initial 1e-07
- GLYCOLLATE: initial 1e-07
- GLYOX: initial 1e-07
- GMP: initial 1e-07
- GTP: initial 1e-07
- GUANINE: initial 1e-07
- GUANOSINE: initial 1e-07
- GUANOSINE-5DP-3DP: symbol met_841; initial 1e-07
- H2CO3: initial 1e-07
- HCN: initial 1e-07
- HCO3: initial 1e-07
- HEPTADECANE-CPD: symbol met_845; initial 1e-07
- HEXANOYL-COA: symbol met_846; initial 1e-07
- HIS: initial 1e-07
- HISTIDINAL: initial 1e-07
- HISTIDINOL: initial 1e-07
- HMP: initial 1e-07
- HOMO-CYS: symbol met_851; initial 1e-07
- HOMO-SER: symbol met_852; initial 1e-07
- HS: initial 1e-07
- HSCN: initial 1e-07
- HSO3: initial 1e-07
- HYDANTOIN: initial 1e-07
- HYDROGEN-MOLECULE: symbol met_857; initial 1e-07
- HYDROGEN-PEROXIDE: symbol met_858; initial 1e-07
- HYDROQUINONE: initial 1e-07
- HYDROXY-METHYL-BUTENYL-DIP: symbol met_860; initial 1e-07
- HYDROXYMETHYLBILANE: initial 1e-07
- HYDRPHENYLAC-CPD: symbol met_862; initial 1e-07
- HYPOXANTHINE: initial 1e-07
- IDP: initial 1e-07
- ILE: initial 1e-07
- IMIDAZOLE-ACETOL-P: symbol met_866; initial 1e-07
- IMINOASPARTATE: initial 1e-07
- IMP: initial 1e-07
- INDOLE: initial 1e-07
- INDOLE-3-GLYCEROL-P: symbol met_870; initial 1e-07
- INDOLE-3-GLYCOL: symbol met_871; initial 1e-07
- INDOLEYL-CPD: symbol met_872; initial 1e-07
- INDOLE_ACETATE_AUXIN: initial 1e-07
- INOSINE: initial 1e-07
- ISOBUTANOL: initial 1e-07
- ISOBUTYRYL-COA: symbol met_876; initial 1e-07
- ISOCHORISMATE: initial 1e-07
- ISOVALERYL-COA: symbol met_878; initial 1e-07
- ITP: initial 1e-07
- K-HEXANOYL-COA: symbol met_880; initial 1e-07
- KDO: initial 1e-07
- KDO-8P: symbol met_882; initial 1e-07
- KDO-LIPID-IVA: symbol met_883; initial 1e-07
- KDO2-LIPID-A: symbol met_884; initial 1e-07
- KDO2-LIPID-IVA: symbol met_885; initial 1e-07
- L-1-GLYCERO-PHOSPHORYLCHOLINE: symbol met_886; initial 1e-07
- L-1-GLYCEROPHOSPHORYLETHANOL-AMINE: symbol met_887; initial 1e-07
- L-1-LYSOPHOSPHATIDATE: symbol met_888; initial 1e-07
- L-4-HYDROXYGLUTAMATE_SEMIALDEHYDE: symbol met_889; initial 1e-07
- L-ALA-GAMMA-D-GLU-DAP: symbol met_890; initial 1e-07
- L-ALPHA-ALANINE: symbol met_891; initial 1e-07
- L-ALPHA-AMINO-EPSILON-KETO-PIMELATE: symbol met_892; initial 1e-07
- L-ARA4N-MODIFIED-KDO2-LIPID-A: symbol met_893; initial 1e-07
- L-ARABITOL: symbol met_894; initial 1e-07
- L-ARGININO-SUCCINATE: symbol met_895; initial 1e-07
- L-ASCORBATE-6-PHOSPHATE: symbol met_896; initial 1e-07
- L-ASPARTATE: symbol met_897; initial 1e-07
- L-ASPARTATE-SEMIALDEHYDE: symbol met_898; initial 1e-07
- L-BETA-ASPARTYL-P: symbol met_899; initial 1e-07
- L-CANALINE: symbol met_900; initial 1e-07
- L-CARNITINYL-COA: symbol met_901; initial 1e-07
- L-CITRULLINE: symbol met_902; initial 1e-07
- L-CYSTATHIONINE: symbol met_903; initial 1e-07
- L-CYSTEATE: symbol met_904; initial 1e-07
- L-DEHYDRO-ASCORBATE: symbol met_905; initial 1e-07
- L-DELTA1-PYRROLINE_5-CARBOXYLATE: symbol met_906; initial 1e-07
- L-FUCULOSE: symbol met_907; initial 1e-07
- L-GAMMA-GLUTAMYLCYSTEINE: symbol met_908; initial 1e-07
- L-GLUTAMATE-5-P: symbol met_909; initial 1e-07
- L-GLUTAMATE_GAMMA-SEMIALDEHYDE: symbol met_910; initial 1e-07
- L-GULONATE: symbol met_911; initial 1e-07
- L-GULONO-1-4-LACTONE: symbol met_912; initial 1e-07
- L-HISTIDINOL-P: symbol met_913; initial 1e-07
- L-IDONATE: symbol met_914; initial 1e-07
- L-LACTATE: symbol met_915; initial 1e-07
- L-ORNITHINE: symbol met_916; initial 1e-07
- L-PANTOATE: symbol met_917; initial 1e-07
- L-RIBULOSE: symbol met_918; initial 1e-07
- L-RIBULOSE-5-P: symbol met_919; initial 1e-07
- L-SELENOCYSTEINE: symbol met_920; initial 1e-07
- L-XYLULOSE: symbol met_921; initial 1e-07
- L-XYLULOSE-5-P: symbol met_922; initial 1e-07
- LACTALD: initial 1e-07
- LAUROYLCOA-CPD: symbol met_924; initial 1e-07
- LEU: initial 1e-07
- LINAMARIN: initial 1e-07
- LINOLEIC_ACID: initial 1e-07
- LINOLENIC_ACID: initial 1e-07
- LINOLENOYL-COA: symbol met_929; initial 1e-07
- LIPID-IV-A: symbol met_930; initial 1e-07
- LIPOIC-ACID: symbol met_931; initial 1e-07
- LIPOYL-AMP: symbol met_932; initial 1e-07
- LL-DIAMINOPIMELATE: symbol met_933; initial 1e-07
- LPS: initial 1e-07
- LUTEOLIN-7-O-BETA-D-DIGLUCURONIDE: symbol met_935; initial 1e-07
- LUTEOLIN-7-O-BETA-D-GLUCURONIDE: symbol met_936; initial 1e-07
- LUTEOLIN-7-O-BETA-D-GLUCURONOSYL-1-2: symbol met_937; initial 1e-07
- LYS: initial 1e-07
- MAL: initial 1e-07
- MALONATE-S-ALD: symbol met_940; initial 1e-07
- MALONYL-COA: symbol met_941; initial 1e-07
- MALTOHEXAOSE: initial 1e-07
- MALTOPENTAOSE: initial 1e-07
- MALTOTETRAOSE: initial 1e-07
- MALTOTRIOSE: initial 1e-07
- MANNITOL-1P: symbol met_946; initial 1e-07
- MANNOSE-1P: symbol met_947; initial 1e-07
- MANNOSE-6P: symbol met_948; initial 1e-07
- MELIBIOSE: initial 1e-07
- MENADIOL: initial 1e-07
- MESO-DIAMINOPIMELATE: symbol met_951; initial 1e-07
- MET: initial 1e-07
- METHACRYLYL-COA: symbol met_953; initial 1e-07
- METHYL-GLYOXAL: symbol met_954; initial 1e-07
- METHYLBUT-CPD: symbol met_955; initial 1e-07
- METHYLENE-THF: symbol met_956; initial 1e-07
- METOH: initial 1e-07
- MG+2: symbol met_958; initial 1e-07
- MG-PROTOPORPHYRIN: symbol met_959; initial 1e-07
- MG-PROTOPORPHYRIN-MONOMETHYL-ESTER: symbol met_960; initial 1e-07
- MONO-VINYL-PROTOCHLOROPHYLLIDE-A: symbol met_961; initial 1e-07
- MONOMETHYL-ESTER-OF-TRANS-ACONITATE: symbol met_962; initial 1e-07
- MYO-INOSITOL: symbol met_963; initial 1e-07
- Menaquinols: initial 1e-07
- Menaquinones: initial 1e-07
- N-23-DIHYDROXYBENZOYL-L-SERINE: symbol met_966; initial 1e-07
- N-5-PHOSPHORIBOSYL-ANTHRANILATE: symbol met_967; initial 1e-07
- N-ACETYL-D-GALACTOSAMINE-6-PHOSPHATE: symbol met_968; initial 1e-07
- N-ACETYL-D-GLUCOSAMINE: symbol met_969; initial 1e-07
- N-ACETYL-D-GLUCOSAMINE-1-P: symbol met_970; initial 1e-07
- N-ACETYL-D-MANNOSAMINE: symbol met_971; initial 1e-07
- N-ACETYL-GLUTAMYL-P: symbol met_972; initial 1e-07
- N-ALPHA-ACETYLORNITHINE: symbol met_973; initial 1e-07
- N-CARBAMOYLGLYCINE: symbol met_974; initial 1e-07
- N-ETHYLMALEIMIDE: symbol met_975; initial 1e-07
- N-FORMYLKYNURENINE: symbol met_976; initial 1e-07
- N-METHYLTRYPTOPHAN: symbol met_977; initial 1e-07
- N-SUCCINYL-2-AMINO-6-KETOPIMELATE: symbol met_978; initial 1e-07
- N-SUCCINYLLL-2-6-DIAMINOPIMELATE: symbol met_979; initial 1e-07
- N1-ACETYLSPERMINE: symbol met_980; initial 1e-07
- N2-SUCCINYLGLUTAMATE: symbol met_981; initial 1e-07
- N2-SUCCINYLORNITHINE: symbol met_982; initial 1e-07
- NA+: symbol met_983; initial 1e-07
- NACMUR: initial 1e-07
- NAD: initial 1e-07
- NADH: initial 1e-07
- NADP: initial 1e-07
- NADPH: initial 1e-07
- NIACINAMIDE: initial 1e-07
- NIACINE: initial 1e-07
- NICOTINAMIDE_NUCLEOTIDE: initial 1e-07
- NICOTINAMIDE_RIBOSE: initial 1e-07
- NICOTINATE_NUCLEOTIDE: initial 1e-07
- NITRATE: initial 1e-07
- NITRIC-OXIDE: symbol met_995; initial 1e-07
- NITRITE: initial 1e-07
- NITROGEN-MOLECULE: symbol met_997; initial 1e-07
- NITROUS-OXIDE: symbol met_998; initial 1e-07
- NMNH: initial 1e-07
- O-PHOSPHO-L-HOMOSERINE: symbol met_1000; initial 1e-07
- O-SUCCINYL-L-HOMOSERINE: symbol met_1001; initial 1e-07
- O-SUCCINYLBENZOATE: symbol met_1002; initial 1e-07
- O-UREIDOHOMOSERINE: symbol met_1003; initial 1e-07
- OCTAPRENYL-DIPHOSPHATE: symbol met_1004; initial 1e-07
- OCTAPRENYL-METHOXY-BENZOQUINONE: symbol met_1005; initial 1e-07
- OCTAPRENYL-METHYL-OH-METHOXY-BENZQ: symbol met_1006; initial 1e-07
- OH: initial 1e-07
- OH-HEXANOYL-COA: symbol met_1008; initial 1e-07
- OH-MYRISTOYL: symbol met_1009; initial 1e-07
- OH-PYR: symbol met_1010; initial 1e-07
- OLEATE-CPD: symbol met_1011; initial 1e-07
- OLEOYL-COA: symbol met_1012; initial 1e-07
- OROTATE: initial 1e-07
- OROTIDINE-5-PHOSPHATE: symbol met_1014; initial 1e-07
- OXALACETIC_ACID: initial 1e-07
- OXALATE: initial 1e-07
- OXALO-SUCCINATE: symbol met_1017; initial 1e-07
- OXALYL-COA: symbol met_1018; initial 1e-07
- OXAMATE: initial 1e-07
- OXIDIZED-GLUTATHIONE: symbol met_1020; initial 1e-07
- OXYGEN-MOLECULE: symbol met_1021; initial 1e-07
- Ox-Glutaredoxins: symbol met_1022; initial 1e-07
- Ox-Thioredoxin: symbol met_1023; initial 1e-07
- Oxidized-NapC-proteins: symbol met_1024; initial 1e-07
- Oxidized-NrdH-Proteins: symbol met_1025; initial 1e-07
- Oxidized-Pseudoazurins: symbol met_1026; initial 1e-07
- Oxidized-Rusticyanins: symbol met_1027; initial 1e-07
- Oxidized-ferredoxins: symbol met_1028; initial 1e-07
- Oxidized-flavodoxins: symbol met_1029; initial 1e-07
- P-AMINO-BENZOATE: symbol met_1030; initial 1e-07
- P-COUMAROYL-COA: symbol met_1031; initial 1e-07
- P-HYDROXY-PHENYLPYRUVATE: symbol met_1032; initial 1e-07
- P-NITROPHENOL: symbol met_1033; initial 1e-07
- P-RIBOSYL-4-SUCCCARB-AMINOIMIDAZOLE: symbol met_1034; initial 1e-07
- P3I: initial 1e-07
- PA: initial 1e-07
- PALMITATE: initial 1e-07
- PALMITYL-COA: symbol met_1038; initial 1e-07
- PANTETHEINE-P: symbol met_1039; initial 1e-07
- PANTOTHENATE: initial 1e-07
- PAPS: initial 1e-07
- PARAOXON: initial 1e-07
- PARATHION: initial 1e-07
- PE: initial 1e-07
- PG: initial 1e-07
- PHE: initial 1e-07
- PHENYL-PYRUVATE: symbol met_1047; initial 1e-07
- PHENYLACETALDEHYDE: initial 1e-07
- PHENYLACETATE: initial 1e-07
- PHOSPHO-ENOL-PYRUVATE: symbol met_1050; initial 1e-07
- PHOSPHORIBOSYL-AMP: symbol met_1051; initial 1e-07
- PHOSPHORIBOSYL-ATP: symbol met_1052; initial 1e-07
- PHOSPHORIBOSYL-CARBOXY-AMINOIMIDAZOLE: symbol met_1053; initial 1e-07
- PHOSPHORIBOSYL-FORMAMIDO-CARBOXAMIDE: symbol met_1054; initial 1e-07
- PHOSPHORIBOSYL-FORMIMINO-AICAR-P: symbol met_1055; initial 1e-07
- PHOSPHORIBULOSYL-FORMIMINO-AICAR-P: symbol met_1056; initial 1e-07
- PHYTOL: initial 1e-07
- PLASTOQUINONE: initial 1e-07
- PORPHOBILINOGEN: initial 1e-07
- PPI: initial 1e-07
- PRECURSOR-Z: symbol met_1061; initial 1e-07
- PREPHENATE: initial 1e-07
- PRISTANATE: initial 1e-07
- PRO: initial 1e-07
- PROPANE-1-2-DIOL: symbol met_1065; initial 1e-07
- PROPANOL: initial 1e-07
- PROPIONAMIDE: initial 1e-07
- PROPIONATE: initial 1e-07
- PROPIONYL-COA: symbol met_1069; initial 1e-07
- PROPIONYL-P: symbol met_1070; initial 1e-07
- PROTOHEME: initial 1e-07
- PROTON: initial 1e-07
- PROTON_pumped: initial 1e-07
- PROTOPORPHYRINOGEN: initial 1e-07
- PROTOPORPHYRIN_IX: initial 1e-07
- PRPP: initial 1e-07
- PS: initial 1e-07
- PSEUDOURIDINE-5-P: symbol met_1078; initial 1e-07
- PUTRESCINE: initial 1e-07
- PYRIDOXAL: initial 1e-07
- PYRIDOXAL_PHOSPHATE: initial 1e-07
- PYRIDOXAMINE: initial 1e-07
- PYRIDOXAMINE-5P: symbol met_1083; initial 1e-07
- PYRIDOXINE: initial 1e-07
- PYRIDOXINE-5P: symbol met_1085; initial 1e-07
- PYRROLINE-HYDROXY-CARBOXYLATE: symbol met_1086; initial 1e-07
- PYRUVATE: initial 1e-07
- Peptidoglycan: initial 1e-07
- Pi: initial 1e-07
- Plastoquinols: initial 1e-07
- QUINATE: initial 1e-07
- QUINOLINATE: initial 1e-07
- R-1-AMINOPROPAN-2-YL-PHOSPHATE: symbol met_1093; initial 1e-07
- R-4-PHOSPHOPANTOTHENOYL-L-CYSTEINE: symbol met_1094; initial 1e-07
- REDUCED-MENAQUINONE: symbol met_1095; initial 1e-07
- RHAMNOSE: initial 1e-07
- RHAMNULOSE-1P: symbol met_1097; initial 1e-07
- RIBOFLAVIN: initial 1e-07
- RIBOSE: initial 1e-07
- RIBOSE-15-BISPHOSPHATE: symbol met_1100; initial 1e-07
- RIBOSE-1P: symbol met_1101; initial 1e-07
- RIBOSE-5P: symbol met_1102; initial 1e-07
- RIBULOSE-5P: symbol met_1103; initial 1e-07
- Red-Glutaredoxins: symbol met_1104; initial 1e-07
- Red-Thioredoxin: symbol met_1105; initial 1e-07
- Reduced-NapC-proteins: symbol met_1106; initial 1e-07
- Reduced-NrdH-Proteins: symbol met_1107; initial 1e-07
- Reduced-Pseudoazurins: symbol met_1108; initial 1e-07
- Reduced-Rusticyanins: symbol met_1109; initial 1e-07
- Reduced-ferredoxins: symbol met_1110; initial 1e-07
- Reduced-flavodoxins: symbol met_1111; initial 1e-07
- S-24-DINITROPHENYLGLUTATHIONE: symbol met_1112; initial 1e-07
- S-3-HYDROXYBUTANOYL-COA: symbol met_1113; initial 1e-07
- S-ACETYLDIHYDROLIPOAMIDE: symbol met_1114; initial 1e-07
- S-ADENOSYL-4-METHYLTHIO-2-OXOBUTANOATE: symbol met_1115; initial 1e-07
- S-ADENOSYLMETHIONINAMINE: symbol met_1116; initial 1e-07
- S-ADENOSYLMETHIONINE: symbol met_1117; initial 1e-07
- S-ALLANTOIN: symbol met_1118; initial 1e-07
- S-HYDROXYMETHYLGLUTATHIONE: symbol met_1119; initial 1e-07
- S-LACTOYL-GLUTATHIONE: symbol met_1120; initial 1e-07
- S2O3: initial 1e-07
- SALICYLALDEHYDE: initial 1e-07
- SCOPOLETIN: initial 1e-07
- SCOPOLIN: initial 1e-07
- SE-2: symbol met_1125; initial 1e-07
- SELENATE: initial 1e-07
- SELENITE: initial 1e-07
- SELENOHOMOCYSTEINE: initial 1e-07
- SELENOMETHIONINE: initial 1e-07
- SEPO3: initial 1e-07
- SER: initial 1e-07
- SHIKIMATE: initial 1e-07
- SHIKIMATE-5P: symbol met_1133; initial 1e-07
- SIROHEME: initial 1e-07
- SIROHYDROCHLORIN: initial 1e-07
- SO3: initial 1e-07
- SORBITOL: initial 1e-07
- SPERMIDINE: initial 1e-07
- SPERMINE: initial 1e-07
- STEARIC_ACID: initial 1e-07
- STEAROYL-COA: symbol met_1141; initial 1e-07
- SUC: initial 1e-07
- SUC-COA: symbol met_1143; initial 1e-07
- SUCC-S-ALD: symbol met_1144; initial 1e-07
- SUCROSE: initial 1e-07
- SUCROSE-6P: symbol met_1146; initial 1e-07
- SULFATE: initial 1e-07
- SULFO-CYSTEINE: symbol met_1148; initial 1e-07
- SUPER-OXIDE: symbol met_1149; initial 1e-07
- Starch: initial 1e-07
- T2-C4-DECADIENYL-COA: symbol met_1151; initial 1e-07
- T2-DECENOYL-COA: symbol met_1152; initial 1e-07
- TAGATOSE-1-6-DIPHOSPHATE: symbol met_1153; initial 1e-07
- TAGATOSE-6-PHOSPHATE: symbol met_1154; initial 1e-07
- TARTRATE: initial 1e-07
- TARTRONATE-S-ALD: symbol met_1156; initial 1e-07
- TAURINE: initial 1e-07
- TDP: initial 1e-07
- TDP-D-FUCOSAMINE: symbol met_1159; initial 1e-07
- TDP-FUC4NAC: symbol met_1160; initial 1e-07
- THF: initial 1e-07
- THF-GLU-N: symbol met_1162; initial 1e-07
- THIAMINE: initial 1e-07
- THIAMINE-P: symbol met_1164; initial 1e-07
- THIAMINE-PYROPHOSPHATE: symbol met_1165; initial 1e-07
- THR: initial 1e-07
- THREO-DS-ISO-CITRATE: symbol met_1167; initial 1e-07
- THYMIDINE: initial 1e-07
- THYMINE: initial 1e-07
- THZ: initial 1e-07
- THZ-P: symbol met_1171; initial 1e-07
- TMP: initial 1e-07
- TREHALOSE: initial 1e-07
- TREHALOSE-6P: symbol met_1174; initial 1e-07
- TRIMENTHLAMINE-N-O: symbol met_1175; initial 1e-07
- TRIMETHYLAMINE: initial 1e-07
- TRIMETHYLSULFONIUM: initial 1e-07
- TRP: initial 1e-07
- TTP: initial 1e-07
- TYR: initial 1e-07
- UBIQUINOL-30: symbol met_1181; initial 1e-07
- UDP: initial 1e-07
- UDP-4-AMINO-4-DEOXY-L-ARABINOSE: symbol met_1183; initial 1e-07
- UDP-AA-GLUTAMATE: symbol met_1184; initial 1e-07
- UDP-AAGM-DIAMINOHEPTANEDIOATE: symbol met_1185; initial 1e-07
- UDP-ACETYL-CARBOXYVINYL-GLUCOSAMINE: symbol met_1186; initial 1e-07
- UDP-D-GALACTO-14-FURANOSE: symbol met_1187; initial 1e-07
- UDP-D-GALACTURONATE: symbol met_1188; initial 1e-07
- UDP-GALACTOSE: symbol met_1189; initial 1e-07
- UDP-GLUCOSE: symbol met_1190; initial 1e-07
- UDP-GLUCURONATE: symbol met_1191; initial 1e-07
- UDP-L-ARA4-FORMYL-N: symbol met_1192; initial 1e-07
- UDP-MANNAC: symbol met_1193; initial 1e-07
- UDP-MANNACA: symbol met_1194; initial 1e-07
- UDP-N-ACETYL-D-GLUCOSAMINE: symbol met_1195; initial 1e-07
- UDP-N-ACETYLMURAMATE: symbol met_1196; initial 1e-07
- UDP-OHMYR-ACETYLGLUCOSAMINE: symbol met_1197; initial 1e-07
- UDP-OHMYR-GLUCOSAMINE: symbol met_1198; initial 1e-07
- UMP: initial 1e-07
- UNDECAPRENYL-DIPHOSPHATE: symbol met_1200; initial 1e-07
- URACIL: initial 1e-07
- URATE: initial 1e-07
- UREA: initial 1e-07
- URIDINE: initial 1e-07
- UROPORPHYRINOGEN-III: symbol met_1205; initial 1e-07
- UTP: initial 1e-07
- Ubiquinols: initial 1e-07
- Ubiquinones: initial 1e-07
- VAL: initial 1e-07
- WATER: initial 1e-07
- XANTHINE: initial 1e-07
- XANTHOSINE: initial 1e-07
- XANTHOSINE-5-PHOSPHATE: symbol met_1213; initial 1e-07
- XYLOSE: initial 1e-07
- XYLULOSE-5-PHOSPHATE: symbol met_1215; initial 1e-07
- mATP: initial 1e-07
- x_ACET: initial 1e-07; fixed
- x_ADENINE: initial 1e-07; fixed
- x_ADENOSINE: initial 1e-07; fixed
- x_ALA: initial 1e-07; fixed
- x_AMMONIUM: initial 1e-07; fixed
- x_ARG: initial 1e-07; fixed
- x_ASN: initial 1e-07; fixed
- x_ASP: initial 1e-07; fixed
- x_ATP: initial 1e-07; fixed
- x_AcCA: initial 1e-07; fixed
- x_CL-: symbol met_1227; initial 1e-07; fixed
- x_CLPN: initial 1e-07; fixed
- x_CO2: initial 1e-07; fixed
- x_CTP: initial 1e-07; fixed
- x_CYS: initial 1e-07; fixed
- x_CoA: initial 1e-07; fixed
- x_D-LACTATE: symbol met_1233; initial 1e-07; fixed
- x_FAD: initial 1e-07; fixed
- x_FORMATE: initial 1e-07; fixed
- x_GLN: initial 1e-07; fixed
- x_GLT: initial 1e-07; fixed
- x_GLY: initial 1e-07; fixed
- x_GTP: initial 1e-07; fixed
- x_GUANINE: initial 1e-07; fixed
- x_GUANOSINE: initial 1e-07; fixed
- x_Glc: initial 1e-07; fixed
- x_HIS: initial 1e-07; fixed
- x_HYPOXANTHINE: initial 1e-07; fixed
- x_ILE: initial 1e-07; fixed
- x_INOSINE: initial 1e-07; fixed
- x_L-ARA4N-MODIFIED-KDO2-LIPID-A: symbol met_1247; initial 1e-07; fixed
- x_LEU: initial 1e-07; fixed
- x_LPS: initial 1e-07; fixed
- x_LYS: initial 1e-07; fixed
- x_MET: initial 1e-07; fixed
- x_MTR: initial 1e-07; fixed
- x_MeTHF: initial 1e-07; fixed
- x_NA+: symbol met_1254; initial 1e-07; fixed
- x_NAD: initial 1e-07; fixed
- x_NADH: initial 1e-07; fixed
- x_NADP: initial 1e-07; fixed
- x_NADPH: initial 1e-07; fixed
- x_O2: initial 1e-07; fixed
- x_PA: initial 1e-07; fixed
- x_PE: initial 1e-07; fixed
- x_PG: initial 1e-07; fixed
- x_PHE: initial 1e-07; fixed
- x_PRO: initial 1e-07; fixed
- x_PROTON: initial 1e-07; fixed
- x_PS: initial 1e-07; fixed
- x_PUTRESCINE: initial 1e-07; fixed
- x_Palmitate: initial 1e-07; fixed
- x_Peptidoglycan: initial 1e-07; fixed
- x_Pi: initial 1e-07; fixed
- x_SER: initial 1e-07; fixed
- x_SPERMIDINE: initial 1e-07; fixed
- x_SUC: initial 1e-07; fixed
- x_SULFATE: initial 1e-07; fixed
- x_Starch: initial 1e-07; fixed
- x_SucCoA: initial 1e-07; fixed
- x_THR: initial 1e-07; fixed
- x_TRP: initial 1e-07; fixed
- x_TYR: initial 1e-07; fixed
- x_UDPglc: initial 1e-07; fixed
- x_UTP: initial 1e-07; fixed
- x_VAL: initial 1e-07; fixed
- x_WATER: initial 1e-07; fixed
- x_XANTHINE: initial 1e-07; fixed
- x_XANTHOSINE: initial 1e-07; fixed
- x_dATP: initial 1e-07; fixed
- x_dCTP: initial 1e-07; fixed
- x_dGTP: initial 1e-07; fixed
- x_dTTP: initial 1e-07; fixed
- x_ethanol: initial 1e-07; fixed
- x_mATP: initial 1e-07; fixed
- x_ppGpp: initial 1e-07; fixed

Reactions
1. 1.1.1.127-RXN: NADH + PROTON + CPD-343 => 2-DEHYDRO-3-DEOXY-D-GLUCONATE + NAD
2. 1.1.1.13-RXN: NAD + L-ARABITOL => NADH + PROTON + L-RIBULOSE
3. 1.1.1.176-RXN: CHOLATE + NADP <=> CPD-345 + PROTON + NADPH
4. 1.1.1.178-RXN: NAD + 2-METHYL-3-HYDROXY-BUTYRYL-COA <=> NADH + PROTON + 2-METHYL-ACETO-ACETYL-COA
5. 1.1.1.215-RXN: PROTON + NADPH + CPD-377 => NADP + GLUCONATE
6. 1.1.1.251-RXN: GALACTITOL-1-PHOSPHATE + NAD => NADH + PROTON + CPD-15828
7. 1.1.1.262-RXN: NAD + 4-PHOSPHONOOXY-THREONINE <=> NADH + PROTON + 2-AMINO-3-OXO-4-PHOSPHONOOXYBUTYRATE
8. 1.1.1.264-RXN-(NAD): L-IDONATE + NAD <=> NADH + PROTON + 5-DEHYDROGLUCONATE
9. 1.1.1.271-RXN: GDP-4-DEHYDRO-6-DEOXY-D-MANNOSE + PROTON + NADPH => NADP + CPD-13118
10. 1.1.1.274-RXN: 25-DIDEHYDRO-D-GLUCONATE + PROTON + NADPH => NADP + CPD-377
11. 1.1.1.39-RXN: NAD + MAL => PYRUVATE + CARBON-DIOXIDE + NADH
12. 1.1.1.8-RXN: NADH + PROTON + DIHYDROXY-ACETONE-PHOSPHATE => NAD + GLYCEROL-3P
13. 1.10.2.2-RXN: 2 Cytochromes-C-Oxidized + 2 PROTON + Ubiquinols => 2 Cytochromes-C-Reduced + 4 PROTON_pumped + Ubiquinones
14. 1.13.11.15-RXN: CPD-782 + OXYGEN-MOLECULE => PROTON + CPD-783
15. 1.13.11.25-RXN: CPD-13709 + OXYGEN-MOLECULE => PROTON + 3-HYDROXY-5917-TRIOXO-45910-DISECOA
16. 1.18.1.2-RXN: NADP + PROTON + 2 Reduced-ferredoxins => 2 Oxidized-ferredoxins + NADPH
17. 1.2.1.2-RXN: NAD + FORMATE => CARBON-DIOXIDE + NADH
18. 1.2.1.25-RXN: 2-KETO-ISOVALERATE + NAD + CO-A => ISOBUTYRYL-COA + CARBON-DIOXIDE + NADH
19. 1.2.1.65-RXN: WATER + NAD + SALICYLALDEHYDE => CPD-110 + NADH + 2 PROTON
20. 1.2.7.7-RXN: 2-KETO-ISOVALERATE + Oxidized-ferredoxins + CO-A => ISOBUTYRYL-COA + CARBON-DIOXIDE + PROTON + Reduced-ferredoxins
21. 1.3.1.2-RXN: URACIL + PROTON + NADPH => NADP + DI-H-URACIL
22. 1.5.1.15-RXN: NAD + METHYLENE-THF <=> 5-10-METHENYL-THF + NADH
23. 1.5.1.20-RXN: NADH + METHYLENE-THF + PROTON => 5-METHYL-THF + NAD
24. 1.5.5.1-RXN: ETF-Reduced + Ubiquinones => ETF-Oxidized + Ubiquinols
25. 1.6.99.5-RXN: ETR-Quinones + NADH + PROTON => ETR-Quinols + NAD
26. 1.7.2.2-RXN: NITRITE + 7 PROTON + 6 Cytochromes-C-Reduced => 6 Cytochromes-C-Oxidized + 2 WATER + AMMONIA
27. 1.8.4.8-RXN: Red-Thioredoxin + PAPS => 3-5-ADP + 2 PROTON + Ox-Thioredoxin + SO3
28. 1.8.98.1-RXN: CPD-1281 + CPD-7323 + CoM => DIHYDROMETHANOPHENAZINE + CPD-1282
29. 12-BETA-HYDROXYSTEROID-DEHYDROGENASE-RXN: CPD-345 + PROTON + NADPH => NADP + CPD-1085
30. 1PFRUCTPHOSN-RXN: ATP + FRU1P => PROTON + FRUCTOSE-16-DIPHOSPHATE + ADP
31. 1TRANSKETO-RXN: GAP + D-SEDOHEPTULOSE-7-P <=> XYLULOSE-5-PHOSPHATE + RIBOSE-5P
32. 2-DEHYDROPANTOATE-REDUCT-RXN: 2-DEHYDROPANTOATE + PROTON + NADPH => NADP + L-PANTOATE
33. 2-ISOPROPYLMALATESYN-RXN: 2-KETO-ISOVALERATE + WATER + ACETYL-COA <=> PROTON + CO-A + 3-CARBOXY-3-HYDROXY-ISOCAPROATE
34. 2-METHYLACYL-COA-DEHYDROGENASE-RXN: ETF-Oxidized + 2-METHYL-BUTYRYL-COA <=> CPD-1083 + ETF-Reduced
35. 2-METHYLCITRATE-DEHYDRATASE-RXN: CPD-622 <=> WATER + CPD-1136
36. 2-METHYLCITRATE-SYNTHASE-RXN: WATER + OXALACETIC_ACID + PROPIONYL-COA <=> PROTON + CO-A + CPD-622
37. 2-OCTAPRENYL-6-METHOXYPHENOL-HYDROX-RXN: 2-OCTAPRENYL-6-METHOXYPHENOL + PROTON + NADPH + OXYGEN-MOLECULE => NADP + WATER + OCTAPRENYL-METHOXY-BENZOQUINONE
38. 2-OXOBUTYRATE-SYNTHASE-RXN: CARBON-DIOXIDE + PROTON + PROPIONYL-COA + 2 Reduced-ferredoxins => 2-OXOBUTANOATE + 2 Oxidized-ferredoxins + CO-A
39. 2-OXOGLUTARATE-SYNTHASE-RXN: 2-KETOGLUTARATE + 2 Oxidized-ferredoxins + CO-A <=> CARBON-DIOXIDE + PROTON + SUC-COA + 2 Reduced-ferredoxins
40. 2.1.1.131-RXN: CPD-643 + S-ADENOSYLMETHIONINE => CPD-651 + 2 PROTON + ADENOSYL-HOMO-CYS
41. 2.1.1.19-RXN: TRIMETHYLSULFONIUM + THF-GLU-N <=> CPD-7670 + PROTON + 5-METHYL-THF-GLU-N
42. 2.1.1.64-RXN: CPD-7158 + S-ADENOSYLMETHIONINE => CPD-9957 + PROTON + ADENOSYL-HOMO-CYS
43. 2.3.1.157-RXN: GLUCOSAMINE-1P + ACETYL-COA <=> N-ACETYL-D-GLUCOSAMINE-1-P + PROTON + CO-A
44. 2.4.1.217-RXN: G3P + GDP-MANNOSE <=> ALPHA-D-MANNOSYL-3-PHOSPHOGLYCERATE + GDP + PROTON
45. 2.5.1.19-RXN: SHIKIMATE-5P + PHOSPHO-ENOL-PYRUVATE <=> Pi + 3-ENOLPYRUVYL-SHIKIMATE-5P
46. 2.5.1.64-RXN: 2-KETOGLUTARATE + PROTON + ISOCHORISMATE <=> CPD-9924 + CARBON-DIOXIDE
47. 2.6.1.22-RXN: CPD-466 + 2-KETOGLUTARATE <=> GLT + CH3-MALONATE-S-ALD
48. 2.6.1.50-RXN: CPD-14808 + GLN => CPD-1105 + 2-KETO-GLUTARAMATE
49. 2.7.1.121-RXN: DIHYDROXYACETONE + PHOSPHO-ENOL-PYRUVATE <=> PYRUVATE + DIHYDROXY-ACETONE-PHOSPHATE
50. 2.7.1.148-RXN: 4-CYTIDINE-5-DIPHOSPHO-2-C + ATP <=> 2-PHOSPHO-4-CYTIDINE-5-DIPHOSPHO-2-C-MET + PROTON + ADP
51. 2.7.7.1-RXN: ATP + PROTON + NICOTINAMIDE_NUCLEOTIDE <=> NAD + PPI
52. 2.7.7.13-RXN: PROTON + GTP + MANNOSE-1P => PPI + GDP-MANNOSE
53. 2.7.7.34-RXN: GLC-1-P + PROTON + GTP => GDP-D-GLUCOSE + PPI
54. 2.7.7.60-RXN: 2-C-METHYL-D-ERYTHRITOL-4-PHOSPHATE + PROTON + CTP <=> 4-CYTIDINE-5-DIPHOSPHO-2-C + PPI
55. 2.7.8.25-RXN: ATP + PROTON + DEPHOSPHO-COA <=> 2-5-TRIPHOSPHORIBOSYL-3-DEPHOSPHO- + ADENINE
56. 2.7.9.3-RXN: WATER + ATP + SE-2 <=> SEPO3 + AMP + Pi
57. 2.8.3.10-RXN: CIT + ACETYL-COA => ACET + 3S-CITRYL-COA
58. 2.8.3.9-RXN: ACETOACETYL-COA + BUTYRIC_ACID => 3-KETOBUTYRATE + BUTYRYL-COA
59. 2KETO-3METHYLVALERATE-RXN: NAD + 2-KETO-3-METHYL-VALERATE + CO-A <=> CARBON-DIOXIDE + NADH + 2-METHYL-BUTYRYL-COA
60. 2OXOGLUTARATEDEH-RXN: 2-KETOGLUTARATE + NAD + CO-A => CARBON-DIOXIDE + NADH + SUC-COA
61. 2PGADEHYDRAT-RXN: 2-PG <=> WATER + PHOSPHO-ENOL-PYRUVATE
62. 2TRANSKETO-RXN: XYLULOSE-5-PHOSPHATE + ERYTHROSE-4P <=> GAP + FRUCTOSE-6P
63. 3-CH3-2-OXOBUTANOATE-OH-CH3-XFER-RXN: 2-KETO-ISOVALERATE + WATER + METHYLENE-THF <=> THF + 2-DEHYDROPANTOATE
64. 3-DEHYDRO-L-GULONATE-2-DEHYDROGENASE-RXN-(NADP): NADP + 3-KETO-L-GULONATE => PROTON + CPD-334 + NADPH
65. 3-DEHYDROQUINATE-DEHYDRATASE-RXN: DEHYDROQUINATE <=> WATER + 3-DEHYDRO-SHIKIMATE
66. 3-DEHYDROQUINATE-SYNTHASE-RXN: 3-DEOXY-D-ARABINO-HEPTULOSONATE-7-P <=> DEHYDROQUINATE + Pi
67. 3-HYDROXBUTYRYL-COA-DEHYDRATASE-RXN: CPD-650 <=> WATER + CROTONYL-COA
68. 3-HYDROXYBUTYRYL-COA-DEHYDROGENASE-RXN: ACETOACETYL-COA + PROTON + NADPH => NADP + S-3-HYDROXYBUTANOYL-COA
69. 3-HYDROXYISOBUTYRATE-DEHYDROGENASE-RXN: NAD + CPD-12175 <=> CH3-MALONATE-S-ALD + NADH + PROTON
70. 3-HYDROXYISOBUTYRYL-COA-HYDROLASE-RXN: WATER + CPD-12173 => PROTON + CPD-12175 + CO-A
71. 3-ISOPROPYLMALDEHYDROG-RXN: NAD + 2-D-THREO-HYDROXY-3-CARBOXY-ISOCAPROATE <=> NADH + PROTON + CPD-7100
72. 3-ISOPROPYLMALISOM-RXN: 3-CARBOXY-3-HYDROXY-ISOCAPROATE <=> WATER + CPD-9451
73. 3-KETOGLUCOSIDASE-RXN: WATER + CPD-384 => 3-DEHYDRO-ALPHA-GLUCOSE + BETA-D-FRUCTOSE
74. 3-OCTAPRENYL-4-OHBENZOATE-DECARBOX-RXN: PROTON + 3-OCTAPRENYL-4-HYDROXYBENZOATE => CARBON-DIOXIDE + 2-OCTAPRENYLPHENOL
75. 3-OXOADIPATE-ENOL-LACTONASE-RXN: WATER + 3-OXOADIPATE-ENOL-LACTONE => PROTON + 3-KETO-ADIPATE
76. 3.1.1.64-RXN: WATER + CHOCOLA_A => PALMITATE + PROTON + CPD-13524
77. 3.1.3.68-RXN: WATER + 2-DEOXY-D-GLUCOSE-6-PHOSPHATE => Pi + 2-DEOXY-D-GLUCOSE

This is MODEL2507240001 (BioModels MODEL2507240001). (part 2 of 5)